EC 3.2.1.8: endo-1,4-beta-xylanase (BRENDA) (part 8 of 24)
Reaction: (Xylbeta(1-4))n + H2O = (Xylbeta(1-4))n-m + (Xylbeta(1-4))m

Vardakou, M.; Dumon, C.; Murray, J.W.; Christakopoulos, P.; Weiner, D.P.; Juge, N.; Lewis, R.J.; Gilbert, H.J.; Flint, J.E. Understanding the structural basis for substrate and inhibitor recognition in eukaryotic GH11 xylanases (2008), J. Mol. Biol., 375, 1293-1305.
Organisms: Neocallimastix patriciarum
Protein: XYNA (P29127) (bifunctional endo-1,4-beta-xylanase A precursor)
Substrates and products: 4-nitrophenyl beta-D-xylobioside + H2O -> ?; 4-nitrophenyl beta-D-xylotrioside + H2O -> ?; oat spelt xylan + H2O -> ?; xylohexaose + H2O -> ?; xylopentaose + H2O -> ?; xylotetraose + H2O -> ?; xylotriose + H2O -> ?
Inhibitors (-): not inhibited by XIP-I
KM: 2.1 mM for 4-nitrophenyl-beta-D-xylotrioside (in 12 mM sodium citrate, 50 mM sodium phosphate buffer (pH 6.5)); 15 mM for 4-nitrophenyl-beta-D-xylobioside (in 12 mM sodium citrate, 50 mM sodium phosphate buffer (pH 6.5))
Crystal structure: enzyme bound to ferulic acid-1,5-arabinofuranose-alpha-1,3-xylotriose, hanging drop vapour diffusion method, with 0.1 M cadmium chloride, 0.1 M sodium acetate (pH 4.6) and 30% (w/v) polyethylene glycol 400
Cloning: expressed in Escherichia coli
Purification: Q10 anion exchange column chromatography
Names used: GH11 xylanase; xylanase; Xyn11A

Dornez, E.; Joye, I.J.; Gebruers, K.; Lenartz, J.; Massaux, C.; Bodson, B.; Delcour, J.A.; Courtin, C.M. Insight into variability of apparent endoxylanase and endoxylanase inhibitor levels in wheat kernels (2006), J. Sci. Food Agric., 86, 1610-1617.
Organisms: Triticum aestivum
Substrates and products: arabinoxylan + H2O -> ?
Inhibitors (-): Triticum aestivum xylanase inhibitor (TAXI); xylanase-inhibiting protein (XIP)
Source tissue: seed
Names used: endo-beta-(1,4)-xylanase; endoxylanase

Dutta, T.; Sengupta, R.; Sahoo, R.; Sinha Ray, S.; Bhattacharjee, A.; Ghosh, S. A novel cellulase free alkaliphilic xylanase from alkali tolerant Penicillium citrinum: production, purification and characterization (2007), Lett. Appl. Microbiol., 44, 206-211.
Organisms: Penicillium citrinum, Penicillium citrinum MTCC 6489
Substrates and products: birchwood xylan + H2O -> xylose + ? [Penicillium citrinum, Penicillium citrinum MTCC 6489]
Activators (+): 2-mercaptoethanol [Penicillium citrinum]; dithiothreitol [Penicillium citrinum]; NaCl [Penicillium citrinum]; SDS [Penicillium citrinum]; Triton X 100 [Penicillium citrinum]; Tween 20 [Penicillium citrinum]; Urea [Penicillium citrinum]
Inhibitors (-): Cu2+ (slight inhibition at 3 or 6 mM) [Penicillium citrinum]; Fe3+ (slight inhibition at 3 or 6 mM) [Penicillium citrinum]; Hg2+ (strong inhibitory effect) [Penicillium citrinum]; Mg2+ (slight inhibition at 3 or 6 mM) [Penicillium citrinum]; Mn2+ (strong inhibitory effect) [Penicillium citrinum]; EDTA, Ca2+ and Ni2+ do not show any effect on xylanase activity [Penicillium citrinum]; Zn2+ (slight inhibition at 3 or 6 mM) [Penicillium citrinum]
Specific activity: 25.4 µmol/min/mg (from crude cell extract) [Penicillium citrinum]; 360.7 µmol/min/mg (after 14.2fold purification) [Penicillium citrinum]
Molecular weight: 22000 Da (analytical gel filtration) [Penicillium citrinum]; 25000 Da (SDS-PAGE) [Penicillium citrinum]
pH optimum: 8.5 [Penicillium citrinum]
Temperature optimum: 50 °C (at both pH 3.5 and pH 8.5) [Penicillium citrinum]
pI: 3.6 (isoelectric focusing) [Penicillium citrinum]
pH stability: 4-10 [Penicillium citrinum]
Thermal stability: 50 °C (the retention of 50% of its maximum activity is observed at 0°C, retains 65% of its activity after 1-4 h incubation at 50°C) [Penicillium citrinum]
Purification: Phenyl Sepharose chromatography and Superdex-200 HR Superdex-200 gel filtration [Penicillium citrinum]
Application: industry (used for pulp bleaching) [Penicillium citrinum]; paper production (used for paper bleaching) [Penicillium citrinum]
Names used: xylanase [Penicillium citrinum]

Ray, R.R.; Nanda, G. Production and characterization of xylanase from a beta-amylolytic strain of Bacillus megaterium (1997), Microbios, 90, 7 - 16.
Organisms: Priestia megaterium, Priestia megaterium B6
Substrates and products: grass straw + H2O -> ? [Priestia megaterium, Priestia megaterium B6]; jute stalk + H2O -> ? [Priestia megaterium, Priestia megaterium B6]; maize cob + H2O -> ? [Priestia megaterium, Priestia megaterium B6]; does not use rice bran, cellulose, starch and pullulan as a substrate [Priestia megaterium, Priestia megaterium B6]; oat spelt + H2O -> ? [Priestia megaterium, Priestia megaterium B6]; rice husk + H2O -> ? [Priestia megaterium]; sawdust + H2O -> ? [Priestia megaterium]; shorea leaf dust + H2O -> ? [Priestia megaterium]; sugar cane bagasse + H2O -> ? [Priestia megaterium]; wheat bran + H2O -> ? [Priestia megaterium]; wheat straw + H2O -> ? [Priestia megaterium]; xylan + ? -> xylose + ? [Priestia megaterium]
Metals and ions: Ba2+ (22% increased activity at 1 mM) [Priestia megaterium]; Ca2+ (8% increased activity at 1 mM) [Priestia megaterium]; Mg2+ (7% increased activity at 1 mM) [Priestia megaterium]; Mn2+ (25% increased activity at 1 mM) [Priestia megaterium]
Activators (+): 2-mercaptoethanol (31% increased activity at 1 mM) [Priestia megaterium]; alpha-cyclodextrin (11% increased activity at 1 mM) [Priestia megaterium]; beta-cyclodextrin (9% increased activity at 1 mM) [Priestia megaterium]; cyanamide (3% increased activity at 1 mM) [Priestia megaterium]; dithiothreitol (6% increased activity at 1 mM) [Priestia megaterium]; L-cysteine (9% increased activity at 1 mM) [Priestia megaterium]; reduced glutathione (3% increased activity at 1 mM) [Priestia megaterium]
Inhibitors (-): Ag2+ (90% residual activity at 1 mM) [Priestia megaterium]; Cu2+ (87% residual activity at 1 mM) [Priestia megaterium]; Hg2+ (27% residual activity at 1 mM) [Priestia megaterium]; not affected by urea, iodoacetamide, Fe3+, K+, Na+, p-chloromercuribenzoate and N-ethylmaleimide [Priestia megaterium]
Specific activity: 25.6 µmol/min/mg (at pH 7.5 and 85°C) [Priestia megaterium]
pH optimum: 7.5 [Priestia megaterium]
Temperature optimum: 85 °C [Priestia megaterium]
pH stability: 7-9 [Priestia megaterium]
Thermal stability: 50-85 °C (remains stable at 50°C for 20 min and at 85°C for 7 min) [Priestia megaterium]
Application: paper production (used for paper bleaching) [Priestia megaterium]
Names used: xylanase [Priestia megaterium]

Belien, T.; Van Campenhout, S.; Robben, J.; Volckaert, G. Microbial endoxylanases: effective weapons to breach the plant cell-wall barrier or, rather, triggers of plant defense systems? (2006), Mol. Plant Microbe Interact., 19, 1072-1081.
Organisms: Ascochyta pisi, Aspergillus nidulans, Talaromyces funiculosus, Bipolaris sorokiniana, Bipolaris zeicola, Botrytis cinerea, Claviceps purpurea, Dickeya chrysanthemi, Fusarium graminearum, Fusarium oxysporum, Pyricularia grisea, Xanthomonas oryzae
Protein: Q00263 (precursor) [Ascochyta pisi]; O13447 [Bipolaris sorokiniana]; XYL1 (Q06562) (precursor) [Bipolaris zeicola]; xyn11A (Q2LMP0) (precursor) [Botrytis cinerea]; xyl1 (O74716) (precursor) [Claviceps purpurea]; Q46961 [Dickeya chrysanthemi]; xyl19 (Q7ZA57) (formerly Fusarium graminearum) [Fusarium graminearum]; XYL2 (O59938) (Fusarium oxysporum f. sp. lycopersici) [Fusarium oxysporum]; XYL2 (Q01176) (precursor) [Pyricularia grisea]; Q9AM28 (precursor) [Xanthomonas oryzae]
Substrates and products: 1,4-beta-D-xylan + H2O -> ? [Aspergillus nidulans, Talaromyces funiculosus, Fusarium graminearum, Ascochyta pisi, Botrytis cinerea, Bipolaris zeicola, Bipolaris sorokiniana, Claviceps purpurea, Dickeya chrysanthemi, Fusarium oxysporum, Pyricularia grisea, Xanthomonas oryzae]
Inhibitors (-): Triticum aestivum xylanase inhibitor [Aspergillus nidulans, Talaromyces funiculosus]; xylanase inhibitor protein [Aspergillus nidulans, Talaromyces funiculosus]
Application: biotechnology (increasingly used in a number of biotechnological processes, including bread-making, gluten-starch separation, improving nutritional properties of animal feed, and the bleaching of cellulose pulp in paper manufacturing) [Aspergillus nidulans, Talaromyces funiculosus, Fusarium graminearum, Ascochyta pisi, Botrytis cinerea, Bipolaris zeicola, Bipolaris sorokiniana, Claviceps purpurea, Dickeya chrysanthemi, Fusarium oxysporum, Pyricularia grisea, Xanthomonas oryzae]
Names used: endoxylanase [Aspergillus nidulans, Talaromyces funiculosus, Fusarium graminearum, Ascochyta pisi, Botrytis cinerea, Bipolaris zeicola, Bipolaris sorokiniana, Claviceps purpurea, Dickeya chrysanthemi, Fusarium oxysporum, Pyricularia grisea, Xanthomonas oryzae]; Xylanase 22 [Pyricularia grisea]; xylanase I [Bipolaris zeicola]

Brito, N.; Espino, J.J.; Gonzalez, C. The endo-beta-1,4-xylanase Xyn11A is required for virulence in Botrytis cinerea (2006), Mol. Plant Microbe Interact., 19, 25-32.
Organisms: Botrytis cinerea, Botrytis cinerea SAS56
Protein: xyn11A (Q2LMP0) [Botrytis cinerea, Botrytis cinerea SAS56]
Substrates and products: 4-O-methyl-beta-D-glucuronopyranosyl-1,2-(beta-1,4-xylan) + H2O -> ? [Botrytis cinerea, Botrytis cinerea SAS56]; beechwood xylan + H2O -> ? [Botrytis cinerea, Botrytis cinerea SAS56]
Variants: the disruption of xyn11A causes only a moderate decrease, about 30%, in the level of extracellular endo-beta-1-4-xylanase activity [Botrytis cinerea]
Molecular weight: 20600 Da (SDS-PAGE) [Botrytis cinerea]
pI: 9.1 (isoelectric focusing) [Botrytis cinerea]
Names used: endo-beta-1,4-xylanase [Botrytis cinerea]; Xyn11A [Botrytis cinerea]

Mitreva-Dautova, M.; Roze, E.; Overmars, H.; de Graaff, L.; Schots, A.; Helder, J.; Goverse, A.; Bakker, J.; Smant, G. A symbiont-independent endo-1,4-beta-xylanase from the plant-parasitic nematode Meloidogyne incognita (2006), Mol. Plant Microbe Interact., 19, 521-529.
Organisms: Meloidogyne incognita
Substrates and products: xylan + H2O -> ? (xylan from birch wood)
Source tissue: esophageal gland
Molecular weight: 75000 Da (SDS-PAGE)
pI: 7.69 (predicted from amino acid sequence)
Cloning: expressed in Escherichia coli
Names used: XYL1; xylanase

Manenoi, A.; Paull, R.E. Papaya fruit softening, endoxylanase gene expression, protein and activity (2007), Physiol. Plant., 131, 470-480.
Organisms: Carica papaya
Substrates and products: 1,4-beta-D-xylan + H2O -> ?
Source tissue: fruit; mesocarp
Molecular weight: 32000 Da (SDS-PAGE)
Cloning: expressed in Escherichia coli
Names used: endoxylanase

Liu, M.Q.; Liu, G.F. Expression of recombinant Bacillus licheniformis xylanase A in Pichia pastoris and xylooligosaccharides released from xylans by it (2008), Protein Expr. Purif., 57, 101-107.
Organisms: Bacillus licheniformis
Substrates and products: xylan + H2O -> ? (xylan from birchwood and wheat bran insoluble xylan; product: reaction products are xylose to xylopentaose with xylotriose as the major product); xylobiose + H2O -> ?; xylohexaose + H2O -> ?; xylopentaose + H2O -> ?; xylotetraose + H2O -> ?; xylotriose + H2O -> ?
Molecular weight: 20000 Da (SDS-PAGE)
pH optimum: 6
pH range: 5-8
Temperature optimum: 60 °C
pH stability: 5-9 (over 80% of recombinant BlxA activity is retained after treatment of the enzyme by preincubation over a pH range of 5.0-9.0 for 1 h at 25°C)
Thermal stability: 70 °C (the recombinant enzyme is stable below 70°C, enzyme activity is rapidly lost above 70°C, the residual activity of the recombinant BlxA is 76% at 70°C and pH 6.0 after 2 min)
Cloning: expressed in Pichia pastoris strain GS115
Purification: ammonium sulfate precipitation and Sephadex G-100 gel filtration
Names used: BlxA; xylanase A

Manikandan, K.; Bhardwaj, A.; Gupta, N.; Lokanath, N.K.; Ghosh, A.; Reddy, V.S.; Ramakumar, S. Crystal structures of native and xylosaccharide-bound alkali thermostable xylanase from an alkalophilic Bacillus sp. NG-27: structural insights into alkalophilicity and implications for adaptation to polyextreme conditions (2006), Protein Sci., 15, 1951-1960.
Organisms: Bacillus sp. (in: Bacteria), Bacillus sp. (in: Bacteria) NG-27
Substrates and products: oat xylan + H2O -> ? [Bacillus sp. (in: Bacteria), Bacillus sp. (in: Bacteria) NG-27]
Metals and ions: Mg2+ (maximum activity is observed at 6 mM Mg2+) [Bacillus sp. (in: Bacteria)]
Inhibitors (-): no significant loss of activity is detected up to 2 M NaCl [Bacillus sp. (in: Bacteria)]; Na+ (retains 33% activity at 4 M Na+) [Bacillus sp. (in: Bacteria)]
pH optimum: 8.4 [Bacillus sp. (in: Bacteria)]
Temperature optimum: 70 °C [Bacillus sp. (in: Bacteria)]
Crystal structure: in 0.1 M NaCl, 0.2 M MgCl2, 0.1 M Tris-HCl (pH 8.5), and 15% PEG 8000 [Bacillus sp. (in: Bacteria)]
Names used: BSX [Bacillus sp. (in: Bacteria)]; xylanase [Bacillus sp. (in: Bacteria)]

Thiagarajan, S.; Jeya, M.; Gunasekaran, P. Purification and characterization of a high molecular weight endoxylanase from the solid-state culture of an alkali-tolerant Aspergillus fumigatus MKU1 (2006), World J. Microbiol. Biotechnol., 22, 487-492.
Organisms: Aspergillus fumigatus, Aspergillus fumigatus MKU1
Substrates and products: beechwood xylan + H2O -> xylo-oligosaccharides (lower activity as compared to oat spelt xylan) [Aspergillus fumigatus, Aspergillus fumigatus MKU1]; birchwood xylan + H2O -> xylo-oligosaccharides (lower activity as compared to oat spelt xylan) [Aspergillus fumigatus, Aspergillus fumigatus MKU1]; negligible activity is observed on carboxymethylcellulose [Aspergillus fumigatus, Aspergillus fumigatus MKU1]; oat spelt xylan + H2O -> xylo-oligosaccharides [Aspergillus fumigatus, Aspergillus fumigatus MKU1]
Activators (+): iodoacetamide [Aspergillus fumigatus]; L-cysteine [Aspergillus fumigatus]
Inhibitors (-): beta-mercaptoethanol (22% inhibition at 10 mM) [Aspergillus fumigatus]; diethyl dicarbonate (22% inhibition at 10 mM) [Aspergillus fumigatus]; dithiothreitol (21% inhibition at 10 mM) [Aspergillus fumigatus]; EDTA (19% inhibition at 10 mM) [Aspergillus fumigatus]; Hg2+ (96% inhibition at 10 mM) [Aspergillus fumigatus]; Ce2+, Li2+, NH4+ and Mg2+ have no significant effect on xylanase activity at 10 mM [Aspergillus fumigatus]; N-bromosuccinimide (complete inhibition at 5 mM) [Aspergillus fumigatus]; Ni2+ (complete inhibition at 10 mM) [Aspergillus fumigatus]; SDS (strong inhibition) [Aspergillus fumigatus]; Zn2+ (81% inhibition at 10 mM) [Aspergillus fumigatus]
Specific activity: 16 µmol/min/mg (crude extract) [Aspergillus fumigatus]; 75 µmol/min/mg (after 4.7fold purification) [Aspergillus fumigatus]
Molecular weight: 66000 Da (SDS-PAGE) [Aspergillus fumigatus]
pH optimum: 5 [Aspergillus fumigatus]
pH range: 3-9 (about 47 and 41% activity is observed at pH 8 and 9, respectively) [Aspergillus fumigatus]
Temperature optimum: 90 °C [Aspergillus fumigatus]
Temperature range: 30-70 °C [Aspergillus fumigatus]
Thermal stability: 110 °C (60% of XylF2 activity is retained at 110°C) [Aspergillus fumigatus]
Purification: electroelution [Aspergillus fumigatus]
Names used: XylF2 [Aspergillus fumigatus]

Walker, D.; Ledesma, P.; Delgado, O.D.; Breccia, J.D. High endo-?-1,4-d-glucanase activity in a broad pH range from the alkali-tolerant Nocardiopsis sp. SES28 (2006), World J. Microbiol. Biotechnol., 22, 761-764.
Organisms: Nocardiopsis sp., Nocardiopsis sp. SES28
Substrates and products: 1,4-beta-D-xylan + H2O -> ? (from birchwood) [Nocardiopsis sp., Nocardiopsis sp. SES28]
Names used: beta-1,4-endoxylanase [Nocardiopsis sp.]

Matsui, H.; Ban-Tokuda, T. Studies on carboxymethyl cellulase and xylanase activities of anaerobic fungal isolate CR4 from the bovine rumen (2008), Curr. Microbiol., 57, 615-619.
Organisms: Caecomyces sp. CR4
Substrates and products: oat spelt xylan + H2O -> D-xylose + ?
Activators (+): glucose (highest specific activity of xylanase in supernatant fraction is observed in glucose culture); is not induced by carbohydrate growth substrates
Molecular weight: 66000-82000 Da (zymogram analysis, three xylanases of molecular mass from isolate CR4 (82, 73, and 66 kDa))
Purification: by microbial DNA purification kit
Names used: xylanase

Maurelli, L.; Giovane, A.; Esposito, A.; Moracci, M.; Fiume, I.; Rossi, M.; Morana, A. Evidence that the xylanase activity from Sulfolobus solfataricus Oalpha is encoded by the endoglucanase precursor gene (sso1354) and characterization of the associated cellulase activity (2008), Extremophiles, 12, 689-700.
Organisms: Saccharolobus solfataricus, Saccharolobus solfataricus Oalpha
Protein: SSO1354 (Q97YG7) [Saccharolobus solfataricus, Saccharolobus solfataricus Oalpha]
Substrates and products: arabinan + H2O -> ? (hydrolysed at 53% compared to the hydrolysis of carboxymethylcellulose. The enzyme shows cellulase and xylanase activity) [Saccharolobus solfataricus, Saccharolobus solfataricus Oalpha]; beechwood xylan + H2O -> ? (hydrolysed at 84% compared to the hydrolysis of carboxymethylcellulose. The enzyme shows cellulase and xylanase activity) [Saccharolobus solfataricus, Saccharolobus solfataricus Oalpha]; birchwood xylan + H2O -> ? (hydrolysed at 73% compared to the hydrolysis of carboxymethylcellulose. The enzyme shows cellulase and xylanase activity) [Saccharolobus solfataricus, Saccharolobus solfataricus Oalpha]; carboxymethylcellulose + H2O -> cellobiose + cellooligomers (endo-beta-1,4-glucanase activity. The enzyme shows cellulase and xylanase activity) [Saccharolobus solfataricus, Saccharolobus solfataricus Oalpha]; oat spelt xylan + H2O -> ? (hydrolysed at 76% compared to the hydrolysis of carboxymethylcellulose. The enzyme shows cellulase and xylanase activity) [Saccharolobus solfataricus, Saccharolobus solfataricus Oalpha]
Localisation: plasma membrane [Saccharolobus solfataricus]
Post-translational modification: glycoprotein [Saccharolobus solfataricus]
Subunits: x * 57000, SDS-PAGE [Saccharolobus solfataricus]; x * 37300, calculated from sequence [Saccharolobus solfataricus]
Molecular weight: 37300 Da (x * 37300, calculated from sequence) [Saccharolobus solfataricus]; 57000 Da (x * 57000, SDS-PAGE) [Saccharolobus solfataricus]
pH optimum: 4 [Saccharolobus solfataricus]
pH range: 3.5-5 (pH 3.5: about 55% of maximal activity, pH 5.0: about 65% of maximal activity) [Saccharolobus solfataricus]
Temperature optimum: 90 °C [Saccharolobus solfataricus]
Temperature range: 80-95 °C (80°C: about 40% of maximal activity, 95°C: about 40% of maximal activity) [Saccharolobus solfataricus]
Thermal stability: 95 °C (half-life: 53 min) [Saccharolobus solfataricus]
Application: biofuel production (the enzyme is a candidate for the utilization of agro-industrial waste for fuel production) [Saccharolobus solfataricus]
Names used: SSO1354 protein [Saccharolobus solfataricus]

Ding, M.; Teng, Y.; Yin, Q.; Zhao, J.; Zhao, F. The N-terminal cellulose-binding domain of EGXA increases thermal stability of xylanase and changes its specific activities on different substrates (2008), Acta Biochim. Biophys. Sin. (Shanghai), 40, 949-954.
Organisms: Ampullaria crossean
Protein: EGXA (Q7Z1V6)
Substrates and products: p-nitrophenyl beta-D-cellobioside + H2O -> p-nitrophenol + beta-D-cellobiose; sodium carboxymethyl cellulose + H2O -> ? (recombinant EGXA with a cellulose-binding domain binds to the cellulose with higher affinity than wild-type EGX, which lacks the cellulose-binding domain); xylan + H2O -> ?
Activators (+): activity of rtEGXA depends on the concentration of Cl-
Inhibitors (-): cellulose-binding domain decreases the recombinant EGXA's specific activities on p-nitrophenyl-beta-D-cellobioside and sodium carboxymethyl cellulose
Specific activity: 0.9 µmol/min/mg (recombinant EGXA with p-nitrophenyl beta-D-cellobioside as substrate); 7.5 µmol/min/mg (recombinant EGXA with sodium carboxymethyl cellulose as substrate); 12.5 µmol/min/mg (wild-type EGX with sodium carboxymethyl cellulose as substrate); 40.3 µmol/min/mg (wild-type EGX with p-nitrophenyl beta-D-cellobioside as substrate); 275 µmol/min/mg (wild-type EGX with xylan as substrate); 391.8 µmol/min/mg (recombinant EGXA with xylan as substrate)
Source tissue: stomach (EGX, truncated version of EGXA)
Subunits: monomer (1 * 63000, SDS-PAGE, recombinant EGXA)
Molecular weight: 63000 Da (1 * 63000, SDS-PAGE, recombinant EGXA)
pH optimum: 6 (recombinant EGXA with xylan as substrate)
Temperature optimum: 45 °C (recombinant EGXA with xylan as substrate)
Thermal stability: 45 °C (recombinant EGXA and wild-type EGX lose activity quickly when Cl- is at a low concentration. In the presence of 50 mM Cl-, the rtEGXAs activity loss is only 15% after 5 h incubation at 45°C. Wild-type EGX loses activity at a faster speed than the recombinant EGXA, in both 0.5 mM Cl- and 50 mM Cl-. Cellulose-binding domain increases thermal stability of the recombinant enzyme)
Cloning: full-length EGXA cloned into pFastBac vector and transformed into bacmid-containing Escherichia coli DH10Bac cells. Heterogeneously expressed in insect Tn5 cells
Purification: on Ni-NTA resin
Names used: EGXA

Najmudin, S.; Pinheiro, B.A.; Romao, M.J.; Prates, J.A.; Fontes, C.M. Purification, crystallization and crystallographic analysis of Clostridium thermocellum endo-1,4-beta-D-xylanase 10B in complex with xylohexaose (2008), Acta Crystallogr. Sect. F, 64, 715-718.
Organisms: Acetivibrio thermocellus
Protein: xynY (P51584)
Substrates and products: xylohexaose + H2O -> ?
Variants: E337A (capture of the substrate xylohexaose in the inactivated site)
Crystal structure: N-terminal moiety of Xyn10B (residues 32-551), comprising a carbohydrate-binding module (CBM22-1) and the GH10 E337A mutant crystallized in complex with xylohexaose, by the hanging-drop vapour-phase diffusion method, to beyond 2.0 A resolution. Crystals belong to space group P3221 and contain a dimer in the asymmetric unit
Cloning: into pGEM T-easy and pET-21a vector, expressed in Escherichia coli XL10-Gold and BL21 (DE3)
Purification: mutant purified by immobilized metal-ion affinity chromatography and gel-filtration
Names used: endo-1,4-beta-D-xylanase; xylanase; Xyn10B; XynY

De Oliveira da Silva, L.A.; Carmona, E.C. Production and characterization of cellulase-free xylanase from Trichoderma inhamatum (2008), Appl. Biochem. Biotechnol., 150, 117-125.
Organisms: Trichoderma inhamatum
Substrates and products: birchwood xylan + H2O -> ? (highest levels of both intracellular and extracellular xylanase activities in medium supplemented with xylan); no activity with sucrose and maltose; oat bran + H2O -> ?; oat spelt xylan + H2O -> ?; sugar cane bagasse + H2O -> ?; wheat bran + H2O -> ?
Activators (+): maxima intracellular and extracellular xylanase production in standing condition are obtained with 96 h or 4 days of cultivation at 28°C using xylan as carbon source. In shaking condition, maxima are observed only at 60 h or 2.5 days at 28°C. Induction by glucose, xylose, lactose, CMC, celobiose and avicel
Specific activity: 0.1 µmol/min/mg (with celobiose as inducer); 0.11 µmol/min/mg (with avicel as inducer); 0.12 µmol/min/mg (with CMC as inducer); 0.35 µmol/min/mg (with glucose as inducer); 0.58 µmol/min/mg (with xylose as inducer); 3.13 µmol/min/mg (with lactose as inducer); 20.34 µmol/min/mg (with birchwood xylan as substrate)
pH optimum: 5.5
Temperature optimum: 50 °C
pH stability: 4-11
Thermal stability: 40 °C (2.2 h at 40°C and 2 min at 50°C)
Application: industry (possible employment in some industrial processes, which require activity in acid pH, wide-ranging pH stability, and absence of cellulase activity)
Names used: xylanase

Sun, J.Y.; Liu, M.Q.; Weng, X.Y. Hydrolytic properties of a hybrid xylanase and its parents (2009), Appl. Biochem. Biotechnol., 152, 428-439.
Organisms: Aspergillus niger, Thermobifida fusca
Substrates and products: birchwood xylan + H2O -> D-xylose + xylobiose + xylotriose + xylotetraose + xylopentaose + xylohexaose (can be hydrolyzed by hybrid xylanase and its Aspergillus parent. Hydrolysis products by hybrid xylanase and its Aspergillus parent are D-xylose, xylobiose, xylotriose, xylotetraose and xylopentaose. Xylotriose is the main product released from birchwood xylan and wheat bran insoluble xylan by hybrid xylanase and its Aspergillus parent, respectively) [Aspergillus niger]; birchwood xylan + H2O -> D-xylose + xylobiose + xylotriose + xylotetraose + xylopentaose + xylohexaose (can be hydrolyzed by hybrid xylanase and its Thermomonospora parent. Hydrolysis products by hybrid xylanase are D-xylose, xylobiose, xylotriose, xylotetraose and xylopentaose and by its Thermomonospora parent are D-xylose, xylobiose, xylotriose, xylotetraose, xylopentaose and xylohexaose. Xylotriose is the main product released from birchwood xylan and wheat bran insoluble xylan by hybrid xylanase. Xylobiose is the main product separately released from birchwood xylan and wheat bran insoluble xylan by the Thermomonospora parent) [Thermobifida fusca]; wheat bran xylan + H2O -> D-xylose + xylobiose + xylotriose + xylotetraose + xylopentaose + xylohexaose (can be hydrolyzed by hybrid xylanase and its Aspergillus parent. Hydrolysis products by hybrid xylanase and its Aspergillus parent are D-xylose, xylobiose, xylotriose, xylotetraose, xylopentaose and xylohexaose. Xylotriose is the main product released from birchwood xylan and wheat bran insoluble xylan by hybrid xylanase and its Aspergillus parent, respectively) [Aspergillus niger]; wheat bran xylan + H2O -> D-xylose + xylobiose + xylotriose + xylotetraose + xylopentaose + xylohexaose (can be hydrolyzed by hybrid xylanase and its Thermomonospora parent. Hydrolysis products by hybrid xylanase and its Thermomonospora parent are D-xylose, xylobiose, xylotriose, xylotetraose, xylopentaose and xylohexaose. Xylotriose is the main product released from birchwood xylan and wheat bran insoluble xylan by hybrid xylanase. Xylobiose is the main product separately released from birchwood xylan and wheat bran insoluble xylan by the Thermomonospora parent) [Thermobifida fusca]; xylobiose + H2O -> ? (can be hydrolyzed by the Aspergillus parent, no activity with hybrid xylanase) [Aspergillus niger]; xylobiose + H2O -> 2 D-xylose (can be hydrolyzed by the Thermomonospora parent, no activity with hybrid xylanase) [Thermobifida fusca]; xylohexaose + H2O -> 2 xylotriose (can be hydrolyzed by the Aspergillus parent and hybrid xylanase) [Aspergillus niger]; xylohexaose + H2O -> 2 xylotriose (can be hydrolyzed by the Thermomonospora parent and hybrid xylanase) [Thermobifida fusca]; xylopentaose + H2O -> xylobiose + xylotriose + xylotetraose (can be hydrolyzed by the Aspergillus parent and hybrid xylanase) [Aspergillus niger]; xylopentaose + H2O -> xylobiose + xylotriose + xylotetraose (can be hydrolyzed by the Thermomonospora parent and hybrid xylanase) [Thermobifida fusca]; xylotetraose + H2O -> 2 xylobiose (can be hydrolyzed by the Aspergillus parent and hybrid xylanase) [Aspergillus niger]; xylotetraose + H2O -> 2 xylobiose (can be hydrolyzed by the Thermomonospora parent and hybrid xylanase) [Thermobifida fusca]; xylotriose + H2O -> ? (can be hydrolyzed by the Aspergillus parent, no activity with hybrid xylanase) [Aspergillus niger]; xylotriose + H2O -> ? (can be hydrolyzed by the Thermomonospora parent, no activity with hybrid xylanase) [Thermobifida fusca]
pH optimum: 5 (hybrid xylanase and its Aspergillus parent) [Aspergillus niger]; 5-6 (optimum pH for hybrid xylanase and its Thermomonospora parent is 5.0 and 6.0, respectively) [Thermobifida fusca]
Temperature optimum: 50-60 °C (optimum temperature for hybrid xylanase and its Aspergillus parent is 60°C and 50°C, respectively) [Aspergillus niger]; 60 °C (hybrid xylanase and its Thermomonospora parent) [Thermobifida fusca]
Storage: 4°C [Aspergillus niger, Thermobifida fusca]
Application: the hybrid xylanase, whose parents are Thermomonospora fusca xylanase A and Aspergillus niger xylanase A, inherits some hydrolytic properties from its parents, and it is an endo-acting xylanase. X4 may be the minimum oligomer hydrolyzed by it [Aspergillus niger, Thermobifida fusca]
Names used: xylanase A [Aspergillus niger, Thermobifida fusca]

Smith, W.A.; Thompson, D.N.; Thompson, V.S.; Radtke, C.W.; Carter, B. Assessment of xylanase activity in dry storage as a potential method of reducing feedstock cost (2009), Appl. Biochem. Biotechnol., 154, 108-122.
Organisms: Aspergillus niger, Thermomyces lanuginosus, Trichoderma longibrachiatum
Protein: beta-xylanase M4 [Aspergillus niger]; expressed in Aspergillus oryzae [Thermomyces lanuginosus]; beta-xylanase M2 [Trichoderma longibrachiatum]
Natural substrates and products: facilitating hemicellulose degradation [Aspergillus niger, Thermomyces lanuginosus, Trichoderma longibrachiatum]
Substrates and products: arabinoxylan + H2O -> ? (39% arabinan, 62% xylan from wheat, substrate water activity (ratio of the equilibrium water vapor pressure over a material to that over pure water, roughly corresponding to the water content) range from 0.21-1.0, corresponding to 5-60% water content (dry basis); product: oligosaccharides, xylobiose, xylotriose) [Aspergillus niger, Thermomyces lanuginosus, Trichoderma longibrachiatum]
Specific activity: enzyme activity is proportional to water activity (ratio of the equilibrium water vapor pressure over a material to that over pure water, roughly corresponding to the water content), enzyme activity as low as at a water activity of 0.59, 0.1 M sodium acetate, pH 4.5, 50°C [Trichoderma longibrachiatum]; enzyme activity is proportional to water activity (ratio of the equilibrium water vapor pressure over a material to that over pure water, roughly corresponding to the water content), enzyme activity as low as at a water activity of 0.59, 0.1 M sodium acetate, pH 4.5, 60°C [Aspergillus niger]; enzyme activity is proportional to water activity (ratio of the equilibrium water vapor pressure over a material to that over pure water, roughly corresponding to the water content), enzyme activity at a water activity between 0.91 and 0.83, 0.1 M sodium phosphate, pH 6.0, 60°C [Thermomyces lanuginosus]
Stability: activity preserved after 7 weeks in incubation chamber [Thermomyces lanuginosus]
Application: biofuel production (pre-treatment for ethanol formation from lignin-cellulose fibres more efficiently) [Aspergillus niger, Thermomyces lanuginosus, Trichoderma longibrachiatum]
Names used: beta-1,4-endoxylanase [Aspergillus niger, Thermomyces lanuginosus, Trichoderma longibrachiatum]; TLX (used for bread dough) [Thermomyces lanuginosus]

Li, Y.; Liu, Z.; Cui, F.; Ping, L.; Qiu, C.; Li, G.; Yan, L. Isolation and identification of a newly isolated Alternaria sp. ND-16 and characterization of xylanase (2009), Appl. Biochem. Biotechnol., 157, 36-49.
Organisms: Alternaria mali, Alternaria mali ND-16
Substrates and products: no activity with starch, glucose, fructose, sorbitol, or maltose [Alternaria mali, Alternaria mali ND-16]; oat spelt xylan + H2O -> ? (xylanase production only reaches 5.7 and 11.7 U/ml when using pure xylan (oat spelt xylan) as the carbon source at 0.5% and 1% level, respectively) [Alternaria mali, Alternaria mali ND-16]; wheat bran + H2O -> ? (xylanase production is highest (19.1 U/ml) when 1% wheat bran is added as the carbon source) [Alternaria mali, Alternaria mali ND-16]
Activators (+): (NH4)2SO4 (xylanase activity is 9.7 U/ml with 0.1% urea) [Alternaria mali]; Ca2+ (slightly stimulates) [Alternaria mali]; casein hydrolysate (xylanase activity is 5.3 U/ml with 0.1% urea) [Alternaria mali]; Co2+ (slightly stimulates) [Alternaria mali]; Mg2+ (slightly stimulates) [Alternaria mali]; NaNO3 (xylanase activity is 11.9 U/ml with 0.1% urea) [Alternaria mali]; NH4Cl (xylanase activity is 10.5 U/ml with 0.1% urea) [Alternaria mali]; tryptone (xylanase activity is 6.5 U/ml with 0.1% urea) [Alternaria mali]; Urea (maximum xylanase activity (14.2 U/ml) is evident with 0.1% urea) [Alternaria mali]; yeast extract (xylanase activity is 6.2 U/ml with 0.1% urea) [Alternaria mali]
Inhibitors (-): Mn2+ (strongly inhibits 80.5% of xylanase activity) [Alternaria mali]; K+, Li+, Fe2+, Cu2+, and Zn2+ have no significant effect on activity. Slight decrease in xylanase production for both oat spelt xylan medium and wheat bran medium when prolonging the cultivation time [Alternaria mali]; Na+ (strongly inhibits 33.2% of xylanase activity) [Alternaria mali]
pH optimum: 6 [Alternaria mali]
pH range: 5.8-6.2 [Alternaria mali]
Temperature optimum: 50 °C [Alternaria mali]
Temperature range: 50-55 °C [Alternaria mali]
Thermal stability: 45-55 °C (slight decrease in xylanase activity between 45°C (93.4%) and 55°C (97.7%). Enzyme activity is rapidly reduced to 59.3% when the temperature is at 60°C, and there is negligible activity (5.4%) above 80°C) [Alternaria mali]
Purification: partially purified by ammonium sulphate fractionation [Alternaria mali]
Application: industry (the suitable temperature range for industrial application of xylanase from Alternaria mali ND-16 is 50-55°C) [Alternaria mali]
Names used: xylanase [Alternaria mali]